N-ethylsuccinimide (cpd26528) in ModelSEED biochemistry

formula C6H9NO2, charge 0, mass 127.0; SMILES CCn1c(O)ccc1O; InChIKey SJRDEJISAPSNAY-UHFFFAOYSA-N

Synonyms: 1-ETHYL-PYRROLIDINE-2,5-DIONE; 1-ethylpyrrolidine-2,5-dione; ethylsuccinimide; succinimide, N-ethyl

MetaCyc CPD0-903; ChEBI 44348

Formed in:
- NADPH + H+ + N-Ethylmaleimide <=> NADP + N-ethylsuccinimide (rxn43780)
- NADH + H+ + N-Ethylmaleimide <=> NAD + N-ethylsuccinimide (rxn50403)
Consumed in:
- N-ethylsuccinimide => 2 H+ + N-Ethylmaleimide (rxn26099, EC 1.-.-.-)